Bungarotoxins
Periplaneta americana, Comparative Toxicogenomics Database, MeSH D002038

Effects on cell and tissue processes:
- Bungarotoxins inhibits the reaction [clothianidin results in increased nicotinic acid receptor activity], in Abdomen, Ganglia, Invertebrate, Neurons (PMID 23632304)
